HESX1 (Homo sapiens): relations recorded in Comparative Toxicogenomics Database
This database curates links between chemicals and genes. Its gene-to-gene pairs are inferred by rule, often only because both genes are linked to the same chemical, so the cited papers may not show a direct effect.

HESX1 has its expression controlled by NOG [PMID 27188386].
HESX1 is affected by 17beta-estradiol [PMID 31614463]; 5-aza-2'-deoxycytidine [PMID 23300844]; CGP 52608 [PMID 28238834]; aflatoxin B1 [PMID 27153756]; all-trans-retinoic acid [PMID 21934132, 33167477]; belinostat [PMID 26272509, 27188386]; benzo[a]pyrene [PMID 27901495]; butanal [PMID 26079696]; carbamazepine [PMID 25979313]; cisplatin [PMID 23300844]; dorsomorphin [PMID 27188386]; entinostat [PMID 26272509, 27188386]; methylmercury chloride [PMID 28001369]; p-chloromercuribenzoic acid [PMID 26272509]; panobinostat [PMID 26272509, 27188386]; phenylmercury acetate [PMID 26272509, 27188386]; silicon dioxide [PMID 25351596]; sunitinib [PMID 31533062]; trichostatin A [PMID 24935251, 26272509, 27188386, 28542535]; valproic acid [PMID 24383497, 24935251, 25979313, 26272509, 27188386, 28001369].
HESX1 is in a complex with RORA.